Organism: Streptomyces coelicolor A3(2)
Source: Abasy Atlas (part 1 of 2)

Activated targets (21):
- SCO5749: weak evidence
- SCO2986, hypothetical protein: weak evidence
- crgA (SCO3854): weak evidence
- SCO2210, glutamine synthetase: weak evidence
- rrnD: strong evidence
- actII-4 (SCO5085), actinorhodin cluster activator protein: strong evidence
- SCO0828: weak evidence
- SCO3225, two component sensor kinase: weak evidence
- malR (SCO2232), maltose operon transcriptional repressor: weak evidence
- SCO2068, secreted alkaline phosphatase: weak evidence
- SCO1568, TetR family transcriptional regulator: weak evidence
- SCO5570: weak evidence
- SCO5578: weak evidence
- SCOr14: strong evidence
- tuf3 (SCO1321): strong evidence
- redD (SCO5877), transcriptional regulator RedD: strong evidence
- SCO4377: weak evidence
- SCO4487: weak evidence
- SCO2286, alkaline phosphatase: weak evidence
- dagA (SCO3471), extracellular agarase precursor: strong evidence
- SCO4425, sigma-like protein: weak evidence

Targets with no stated sign (2146):
- SCO1526: weak evidence
- SCO1527: weak evidence
- SCO1525: weak evidence
- SCO2969: weak evidence
- SCO2968: weak evidence
- SCO4594: weak evidence
- SCO2614: weak evidence
- SCO2616: weak evidence
- SCO4590: weak evidence
- SCO2610: weak evidence
- SCO1528: weak evidence
- SCO1529: weak evidence
- xseA (SCO5056): weak evidence
- pafA (SCO1640): weak evidence
- SCO4753: weak evidence
- SCO4750: weak evidence
- SCO4751: weak evidence
- SCO4353: weak evidence
- SCO4354: weak evidence
- SCO4355: weak evidence
- ilvC1 (SCO5514): weak evidence
- SCO5405: weak evidence
- SCO5407: weak evidence
- SCO5406: weak evidence
- SCO5409: weak evidence
- SCO2963: weak evidence
- SCO4591: weak evidence
- SCO1144: weak evidence
- SCO1145: weak evidence
- SCO1146: weak evidence
- SCO1147: weak evidence
- SCO4329: weak evidence
- afsQ2 (SCO4906): weak evidence
- afsQ1 (SCO4907): weak evidence
- SCO1148: weak evidence
- SCO1149: weak evidence
- SCO2767: weak evidence
- cmk (SCO1760): weak evidence
- SCO0947: weak evidence
- SCO0946: weak evidence
- SCO5535: weak evidence
- SCO1094: weak evidence
- SCO5536: weak evidence
- SCO5530: weak evidence
- SCO5576a: weak evidence
- SCO2197: weak evidence
- upp (SCO4041): weak evidence
- SCO3368: weak evidence
- SCO2546: weak evidence
- SCO2813: weak evidence
- SCO3819: weak evidence
- SCO3366: weak evidence
- SCO3367: weak evidence
- IS470-ORF (SCO3470): weak evidence
- SCO3565: weak evidence
- SCO5241: weak evidence
- SCO5246: weak evidence
- SCO1241: weak evidence
- SCO3967: weak evidence
- SCO3968: weak evidence
- dapA2 (SCO5744): weak evidence
- SCO3708: weak evidence
- SCO3709: weak evidence
- SCO2387: weak evidence
- SCO2384: weak evidence
- SCO2382: weak evidence
- SCO2140: weak evidence
- SCO2146: weak evidence
- SCO3492: weak evidence
- SCO3493: weak evidence
- SCO3496: weak evidence
- nuoI1 (SCO4570): weak evidence
- SCO3634: weak evidence
- SCO3146: weak evidence
- SCO3147: weak evidence
- SCO3632: weak evidence
- SCO3145: weak evidence
- SCO3384: weak evidence
- SCO3385: weak evidence
- SCO6288: weak evidence
- SCO7062: weak evidence
- SCO3381: weak evidence
- disA (SCO3352): weak evidence
- SCO6282, 3-oxoacyl-[acyl-carrier protein] reductase: weak evidence
- SCO6283: weak evidence
- SCO6280, regulatory protein: weak evidence
- SCO6286: weak evidence
- SCO6284, decarboxylase: weak evidence
- SCO6285: weak evidence
- SCO6049: weak evidence
- SCO6040: weak evidence
- SCO6041: weak evidence
- SCO6042: weak evidence
- SCO6264: weak evidence
- SCO6265, gamma-butyrolactone binding protein: weak evidence
- SCO6266, ScbA protein: weak evidence
- SCO7249: weak evidence
- SCO3035: weak evidence
- SCO3033: weak evidence
- SCO3030: weak evidence
- SCO3031: weak evidence
- SCO7801: weak evidence
- mnmA (SCO5488): weak evidence
- SCO7809: weak evidence
- gatA (SCO5499): weak evidence
- gatB (SCO5501), aspartyl/glutamyl-tRNA amidotransferase subunit B: weak evidence
- SCO6861: weak evidence
- SCO6467: weak evidence
- SCO5408: weak evidence
- SCO2682: weak evidence
- SCO2768: weak evidence
- SCO2680: weak evidence
- SCO2336: weak evidence
- clpP1 (SCO2619): weak evidence
- SCO7021: weak evidence
- SCO7023: weak evidence
- SCO7022: weak evidence
- SCO0042: weak evidence
- SCO0040: weak evidence
- SCO0041: weak evidence
- SCO0730: weak evidence
- SCO0733: weak evidence
- SCO2335: weak evidence
- SCO0551: weak evidence
- SCO0552: weak evidence
- SCO1989: weak evidence
- SCO4614: weak evidence
- atpC (SCO5374): weak evidence
- atpB (SCO5367): weak evidence
- SCO4293: weak evidence
- SCO4292: weak evidence
- SCO4927: weak evidence
- SCO4926: weak evidence
- SCO4921: weak evidence
- SCO4920: weak evidence
- SCO4295: weak evidence
- SCO4294: weak evidence
- SCO4299: weak evidence
- SCO4298: weak evidence
- atpF (SCO5369): weak evidence
- SCO0136: weak evidence
- SCO0137: weak evidence
- SCO0132: weak evidence
- atpE (SCO5368): weak evidence
- SCO1959: weak evidence
- SCO0131: weak evidence
- SCO4108: weak evidence
- SCO1982: weak evidence
- SCO0138: weak evidence
- SCO0139: weak evidence
- SCO1551: weak evidence
- SCO2609: weak evidence
- SCO1556: weak evidence
- SCO1554: weak evidence
- gcvP (SCO1378): weak evidence
- SCO2975: weak evidence
- SCO2600: weak evidence
- SCO2606: weak evidence
- SCO2607: weak evidence
- SCO2604: weak evidence
- SCO2605: weak evidence
- gcvH (SCO5471): weak evidence
- SCO1390, PTS system sugar phosphotransferase component IIA: weak evidence
- mtnA (SCO3014): weak evidence
- zwf (SCO6661): weak evidence
- SCO5747: weak evidence
- ftsZ (SCO2082): weak evidence
- ftsY (SCO5580): weak evidence
- mdh (SCO4827), malate dehydrogenase: weak evidence
- SCO5418: weak evidence
- SCO5419: weak evidence
- SCO5414: weak evidence
- SCO4434: weak evidence
- SCO4433: weak evidence
- SCO4430: weak evidence
- SCO4438: weak evidence
- SCO0958: weak evidence
- whiG (SCO5621), RNA polymerase sigma factor WhiG: weak evidence
- whiB (SCO3034), sporulation regulatory protein: weak evidence
- SCO0957: weak evidence
- rpmG2 (SCO4635): weak evidence
- smc (SCO5577): weak evidence
- SCO2552, hypothetical protein: weak evidence
- SCO2553: weak evidence
- SCO2550: weak evidence
- SCO2551: weak evidence
- SCO2556: weak evidence
- SCO2557: weak evidence
- prfB (SCO2972): weak evidence
- SCO2803: weak evidence
- SCO3820: weak evidence
- SCO3823: weak evidence
- SCO3825: weak evidence
- SCO3824: weak evidence
- SCO5258: weak evidence
- SCO5259: weak evidence
- SCO2608: weak evidence
- sodN (SCO5254), superoxide dismutase: weak evidence
- SCO3550: weak evidence
- SCO5253: weak evidence
- SCO5255: weak evidence
- f58a (SCO5171): weak evidence
- SCO1773: weak evidence
- SCO1772: weak evidence
- SCO1771: weak evidence
- SCO1777: weak evidence
- SCO1775: weak evidence
- glgE1 (SCO5443): weak evidence
- SCO3950: weak evidence
- SCO1851: weak evidence
- SCO3731: weak evidence
- glyA (SCO5470): weak evidence
- SCO2390: weak evidence
- SCO1602: weak evidence
- SCO1601: weak evidence
- SCO2159: weak evidence
- SCO2157: weak evidence
- SCO2152: weak evidence
- SCO2150: weak evidence
- SCO3602: weak evidence
- SCO3607: weak evidence
- SCO3609: weak evidence
- SCO3608: weak evidence
- SCO3369: weak evidence
- SCO0177: weak evidence
- apt (SCO1514): weak evidence
- SCO6399: weak evidence
- SCO6071: weak evidence
- SCO6070: weak evidence
- SCO6077: weak evidence
- SCO6076: weak evidence
- SCO6257: weak evidence
- SCO6708: weak evidence
- SCO6707: weak evidence
- SCO6704: weak evidence
- SCO6703: weak evidence
- SCO6702: weak evidence
- SCO6701: weak evidence
- SCO6700: weak evidence
- SCO5242: weak evidence
- SCO3566: weak evidence
- SCO0201: weak evidence
- SCO6383: weak evidence
- SCO6382: weak evidence
- SCO6381: weak evidence
- SCO4277: weak evidence
- SCO6385: weak evidence
- SCO6384: weak evidence
- SCO3043: weak evidence
- SCO7251: weak evidence
- SCO2463: weak evidence
- SCO6663: weak evidence
- SCO6679: weak evidence
- SCO6678: weak evidence
- SCO7814: weak evidence
- SCO7815: weak evidence
- SCO6817: weak evidence
- mqnA (SCO4506): weak evidence
- mqnC (SCO4550): weak evidence
- SCO0639: weak evidence
- mqnE (SCO4494): weak evidence
- SCO0636: weak evidence
- SCO0631: weak evidence
- SCO0630: weak evidence
- SCO0633: weak evidence
- SCO0632: weak evidence
- SCO7654: weak evidence
- SCO7655: weak evidence
- SCO7653: weak evidence
- SCO6490: weak evidence
- SCO0385: weak evidence
- SCO0384: weak evidence
- SCO0387: weak evidence
- SCO0386: weak evidence
- SCO0381: weak evidence
- SCO0383: weak evidence
- SCO0382: weak evidence
- SCO5078: weak evidence
- SCO0389: weak evidence
- SCO0388: weak evidence
- SCO6925: weak evidence
- SCO6924: weak evidence
- SCO6923: weak evidence
- menG (SCO4556): weak evidence
- priA (SCO2050): weak evidence
- SCO7032: weak evidence
- SCO7033: weak evidence
- ectA (SCO1864): weak evidence
- SCO7034: weak evidence
- SCO7038: weak evidence
- SCO0705: weak evidence
- SCO0704: weak evidence
- SCO2867: weak evidence
- SCO4280: weak evidence
- SCO4281: weak evidence
- SCO4282: weak evidence
- bar (SCO3203): weak evidence
- SCO4934: weak evidence
- SCO0415: weak evidence
- SCO0414: weak evidence
- SCO0140: weak evidence
- SCO4114: weak evidence
- SCO4115: weak evidence
- SCO4116: weak evidence
- SCO4118, TetR family transcriptional regulator: weak evidence
- SCO4119: weak evidence
- SCO1543: weak evidence
- SCO1544: weak evidence
- SCO1546: weak evidence
- SCO1547: weak evidence
- SCO5647: weak evidence
- SCO5646: weak evidence
- SCO2942: weak evidence
- SCO2947: weak evidence
- SCO5640: weak evidence
- SCO1382: weak evidence
- SCO1383: weak evidence
- SCO1381: weak evidence
- SCO1384: weak evidence
- ecrA1 (SCO2518): weak evidence
- SCO5733: weak evidence
- SCO5881, response regulator: weak evidence
- SCO5399: weak evidence
- SCO5398: weak evidence
- SCO0299: weak evidence
- SCO5391: weak evidence
- SCO5390: weak evidence
- SCO5467: weak evidence
- SCO5466: weak evidence
- SCO5396: weak evidence
- SCO5874: weak evidence
- SCO0967: weak evidence
- SCO1168: weak evidence
- SCO1166: weak evidence
- SCO1167: weak evidence
- SCO1164: weak evidence
- SCO4428: weak evidence
- SCO1163: weak evidence
- SCO4658: weak evidence
- rimP (SCO5703): weak evidence
- rpmF1 (SCO5571): weak evidence
- SCO5707: weak evidence
- SCO1550: weak evidence
- rimM (SCO5593): weak evidence
- SCO1820: weak evidence
- SCO5081: weak evidence
- SCO5080, hydrolase: weak evidence
- SCO2832: weak evidence
- SCO5261: weak evidence
- SCO5260: weak evidence
- SCO2837: weak evidence
- SCO2836: weak evidence
- SCO2838: weak evidence
- SCO5060: weak evidence
- SCO2015: weak evidence
- SCO2014: weak evidence
- SCO2013: weak evidence
- SCO2012: weak evidence
- SCO2011: weak evidence
- SCO2010: weak evidence
- SCO1768: weak evidence
- SCO1761: weak evidence
- SCO1762: weak evidence
- SCO1763: weak evidence
- SCO2497: weak evidence
- SCO3942: weak evidence
- SCO3940: weak evidence
- SCO2498: weak evidence
- SCO3946, cytochrome oxidase subunit II: weak evidence
- SCO3947, ABC transporter: weak evidence
- SCO3945, cytochrome oxidase subunit I: weak evidence
- SCO5873: weak evidence
- SCO3724: weak evidence
- gltX (SCO5547): weak evidence
- sodF1 (SCO2633), superoxide dismutase [Fe-Zn]: weak evidence
- mca (SCO4967): weak evidence
- SCO1616: weak evidence
- SCO1617: weak evidence
- SCO0854: weak evidence
- SCO2123: weak evidence
- SCO2122: weak evidence
- SCO2127: weak evidence
- SCO2124: weak evidence
- SCO3836: weak evidence
- SCO3837: weak evidence
- lepA (SCO2562): weak evidence
- SCO3838: weak evidence
- SCO3839: weak evidence
- crcB1 (SCO7044): weak evidence
- crcB2 (SCO7046): weak evidence
- def2 (SCO1211): weak evidence
- SCO3619: weak evidence
- SCO3616: weak evidence
- SCO3617: weak evidence
- SCO3615: weak evidence
- SCO3610: weak evidence
- SCO3611: weak evidence
- gpmA (SCO4209): weak evidence
- SCO2233: weak evidence
- SCO2231, maltose-binding protein: weak evidence
- SCO2230, maltose permease: weak evidence
- glnA (SCO2198), glutamine synthetase I: weak evidence
- glnR (SCO4159), transcriptional regulatory protein: weak evidence
- SCO7751: weak evidence
- SCO7750: weak evidence
- SCO6719: weak evidence
- SCO6714: weak evidence
- SCO6244: weak evidence
- SCO6717: weak evidence
- SCO6710: weak evidence
- SCO6240: weak evidence
- SCO6713: weak evidence
- SCO3058: weak evidence
- SCO3051: weak evidence
- SCO3052: weak evidence
- SCO3057: weak evidence
- SCO6660: weak evidence
- hup2 (SCO5556): weak evidence
- SCO6664: weak evidence
- fusA (SCO4661): weak evidence
- topA (SCO3543): weak evidence
- rsmG (SCO3885): weak evidence
- rsmH (SCO2092): weak evidence
- SCO7826: weak evidence
- SCO6808: weak evidence
- SCO6805: weak evidence
- SCO0626: weak evidence
- SCO0627: weak evidence
- SCO0625: weak evidence
- SCO7627: weak evidence
- SCO7626: weak evidence
- SCO6484: weak evidence
- SCO0392: weak evidence
- SCO0393: weak evidence
- SCO0390: weak evidence
- SCO0391: weak evidence
- SCO0396: weak evidence
- SCO0397: weak evidence
- SCO0394: weak evidence
- SCO0395: weak evidence
- rnc (SCO5572): weak evidence
- SCO0398: weak evidence
- SCO0399: weak evidence
- SCO6935: weak evidence
- SCO2611: weak evidence
- SCO4488: weak evidence
- SCO3630: weak evidence
- SCO4489: weak evidence
- SCO3631: weak evidence
- SCO3633: weak evidence
- SCO4634: weak evidence
- SCO4637: weak evidence
- SCO4636: weak evidence
- SCO0088: weak evidence
- SCO0089: weak evidence
- SCO5351: weak evidence
- SCO0084: weak evidence
- SCO2613: weak evidence
- SCO0402: weak evidence
- SCO0403: weak evidence
- SCO0400: weak evidence
- hemC1 (SCO3318): weak evidence
- SCO0404: weak evidence
- SCO4257: weak evidence
- SCO4256: weak evidence
- SCO4255: weak evidence
- SCO4254: weak evidence
- SCO4253: weak evidence
- SCO4700: weak evidence
- SCO4251: weak evidence
- SCO1571: weak evidence
- SCO4259: weak evidence
- SCO1572: weak evidence
- SCO2028: weak evidence
- SCO1379: weak evidence
- SCO1375: weak evidence
- SCO2029: weak evidence
- SCO1373: weak evidence
- SCO1001: weak evidence
- SCO4505: weak evidence
- pheS (SCO1595): weak evidence
- SCO5721: weak evidence
- SCO5723, regulator, BldB: weak evidence
- SCO5724: weak evidence
- SCO5725: weak evidence
- ileS (SCO2076): weak evidence
- ppa (SCO3409): weak evidence
- SCO5473: weak evidence
- SCO4410: weak evidence
- SCO4413: weak evidence
- SCO4412: weak evidence
- SCO4414: weak evidence
- relA (SCO1513), GTP pyrophosphokinase: weak evidence
- SCO1289: weak evidence
- SCO1288: weak evidence
- SCO1287: weak evidence
- SCO1286: weak evidence
- SCO2741: weak evidence
- SCO6721: weak evidence
- SCO2951: weak evidence
- ispG2 (SCO5696): weak evidence
- SCO2824: weak evidence
- SCO2825: weak evidence
- SCO2822: weak evidence
- SCO2823: weak evidence
- SCO2820: weak evidence
- SCO2821: weak evidence
- SCO1026: weak evidence
- SCO1025: weak evidence
- SCO5077, hypothetical protein: weak evidence
- SCO1751: weak evidence
- SCO2009: weak evidence
- SCO1021: weak evidence
- SCO1020: weak evidence
- SCO2004: weak evidence
- SCO2007: weak evidence
- SCO1759: weak evidence
- SCO5079: weak evidence
- SCO2003: weak evidence
- SCO1597: weak evidence
- SCO1596: weak evidence
- SCO5387: weak evidence
- SCO2485: weak evidence
- SCO2486: weak evidence
- SCO2487: weak evidence
- SCO2488: weak evidence
- SCO2489: weak evidence
- truB (SCO5709): weak evidence
- SCO1432: weak evidence
- SCO5389: weak evidence
- lpqB (SCO3011): weak evidence
- SCO2621: weak evidence
- wblA (SCO3579): weak evidence
- SCO3445: weak evidence
- rspG (SCO4660): weak evidence
- SCO1623: weak evidence
- SCO1627: weak evidence
- SCO1626: weak evidence
- SCO1629: weak evidence
- SCO1628: weak evidence
- SCO2136: weak evidence
- SCO3843: weak evidence
- SCO3840: weak evidence
- SCO3849: weak evidence
- SCO3848: weak evidence
- SCO4491: weak evidence
- sdaA (SCO5469): weak evidence
- SCO3663: weak evidence
- SCO3662: weak evidence
- tri1 (SCO2549): weak evidence
- SCO3665: weak evidence
- SCO3664: weak evidence
- SCO6012: weak evidence
- SCO6016: weak evidence
- SCO6015: weak evidence
- SCO6019: weak evidence
- SCO2624: weak evidence
- SCO4493: weak evidence
- SCO6728: weak evidence
- cobB1 (SCO0452): weak evidence
- SCO6233: weak evidence
- SCO6720: weak evidence
- SCO6727: weak evidence
- SCO3064: weak evidence
- SCO3061: weak evidence
- SCO3063: weak evidence
- aspS (SCO3795): weak evidence
- SCO4492: weak evidence
- eno2 (SCO7638): weak evidence
- SCO0401: weak evidence
- SCO6658: weak evidence
- SCO6127: weak evidence
- SCO6126: weak evidence
- SCO6125: weak evidence
- SCO6124: weak evidence
- SCO6123: weak evidence
- SCO6650: weak evidence
- SCO6653: weak evidence
- SCO6652: weak evidence
- SCO6343: weak evidence
- SCO6342: weak evidence
- SCO6349: weak evidence
- SCO6348: weak evidence
- glmU (SCO3122): weak evidence
- nuoB1 (SCO4563): weak evidence
- SCO7630: weak evidence
- SCO7639: weak evidence
- SCO7749: weak evidence
- acpP (SCO2389): weak evidence
- acpS (SCO4744): weak evidence
- SCO1151: weak evidence
- SCO4252: weak evidence
- SCO0763: weak evidence
- SCO0767: weak evidence
- SCO0766: weak evidence
- SCO0765: weak evidence
- SCO0764: weak evidence
- sigI (SCO3068): weak evidence
- SCO2567: weak evidence
- cysH (SCO6100): weak evidence
- cysC (SCO6099): weak evidence
- SCO0504: weak evidence
- SCO4258: weak evidence
- SCO1963: weak evidence
- SCO4138: weak evidence
- SCO0169: weak evidence
- SCO0168: weak evidence
- SCO0165: weak evidence
- SCO4133: weak evidence
- SCO0167: weak evidence
- SCO0166: weak evidence
- SCO0161: weak evidence
- SCO0160: weak evidence
- SCO0162: weak evidence
- SCO0217: weak evidence
- SCO0216: weak evidence
- SCO0215: weak evidence
- SCO0214: weak evidence
- SCO0213: weak evidence
- SCO0212: weak evidence
- SCO1562: weak evidence
- SCO1560: weak evidence
- SCO5662: weak evidence
- thrB (SCO5356): weak evidence
- SCO5664: weak evidence
- SCO0219: weak evidence
- SCO0218: weak evidence
- SCO4595: weak evidence
- SCO0181: weak evidence
- SCO0180: weak evidence
- SCO1364: weak evidence
- SCO1365: weak evidence
- thrS (SCO1531): weak evidence
- SCO1374: weak evidence
- SCO4392: weak evidence
- SCO4391: weak evidence
- SCO3905: weak evidence
- SCO5719: weak evidence
- SCO5718: weak evidence
- SCO5869: weak evidence
- SCO5867: weak evidence
- SCO2592: weak evidence
- SCO5717: weak evidence
- SCO2593: weak evidence
- SCO4408: weak evidence
- SCO4409: weak evidence
- SCO0984: weak evidence
- SCO1104: weak evidence
- SCO4401: weak evidence
- lgt1 (SCO2034): weak evidence
- SCO2921: weak evidence
- SCO2920: weak evidence
- SCO2926: weak evidence
- SCO2925: weak evidence
- purS (SCO4077): weak evidence
- purQ (SCO4078): weak evidence
- SCO5289: weak evidence
- SCO5288: weak evidence
- SCO2581: weak evidence
- SCO2580: weak evidence
- dxr (SCO5694): weak evidence
- SCO5281: weak evidence
- SCO2038: weak evidence
- purA (SCO3629): weak evidence
- SCO1030: weak evidence
- purF (SCO4086): weak evidence
- SCO5047: weak evidence
- purK (SCO3060): weak evidence
- SCO2030: weak evidence
- SCO1748: weak evidence
- purH (SCO4814): weak evidence
- SCO1038: weak evidence
- purN (SCO4813): weak evidence
- purM (SCO4087): weak evidence
- purL (SCO4079): weak evidence
- SCO5720: weak evidence
- tal1 (SCO6662): weak evidence
- tal2 (SCO1936): weak evidence
- SCO1589: weak evidence
- SCO5444: weak evidence
- SCO5915: weak evidence
- SCO5914: weak evidence
- SCO5441: weak evidence
- SCO5442: weak evidence
- gatC (SCO5498): weak evidence
- SCO5449: weak evidence
- SCO5448: weak evidence
- SCO5918: weak evidence
- SCO3299: weak evidence
- cpdA (SCO6075): weak evidence
- SCO3291: weak evidence
- SCO2457: weak evidence
- SCO2107: weak evidence
- SCO2106: weak evidence
- SCO2101: weak evidence
- SCO2103: weak evidence
- SCO3989: weak evidence
- SCO2108: weak evidence
- SCO2459: weak evidence
- SCO2458: weak evidence
- SCO1630: weak evidence
- SCO1631: weak evidence
- SCO3850: weak evidence
- SCO3851: weak evidence
- SCO3852: weak evidence
- SCO3853: weak evidence
- SCO3859: weak evidence
- SCO3882: weak evidence
- SCO3186: weak evidence
- SCO3187, hypothetical protein: weak evidence
- SCO2363: weak evidence
- SCO1053: weak evidence
- SCO3679: weak evidence
- ribBA (SCO1441): weak evidence
- SCO3672: weak evidence
- SCO3673: weak evidence
- uvrB (SCO1966): weak evidence
- SCO3676: weak evidence
- SCO3677: weak evidence
- SCO6000: weak evidence
- SCO6002: weak evidence
- SCO6003: weak evidence
- SCO6005: weak evidence
- SCO2217: weak evidence
- cutR (SCO5862): weak evidence
- cutS (SCO5863): weak evidence
- hup1 (SCO2950): weak evidence
- pepPI (SCO3970): weak evidence
- SCO3275: weak evidence
- SCO3276: weak evidence
- SCO2206: weak evidence
- SCO6134: weak evidence
- SCO6135: weak evidence
- SCO6640: weak evidence
- SCO6132: weak evidence
- SCO6133: weak evidence
- SCO6354: weak evidence
- SCO6355: weak evidence
- SCO6356: weak evidence
- SCO6821: weak evidence
- SCO6826: weak evidence
- cobQ (SCO1848): weak evidence
- SCO6352: weak evidence
- SCO6353: weak evidence
- SCO7511: weak evidence
- SCO7510: weak evidence
- SCO6358: weak evidence
- SCO6359: weak evidence
- SCO7517: weak evidence
- cobD (SCO1847): weak evidence
- cobB (SCO1852): weak evidence
- secE (SCO4646): weak evidence
- secD (SCO1516): weak evidence
- SCO0039: weak evidence
- nrdJ (SCO5805), vitamin B12-dependent ribonucleotide reductase: weak evidence
- rbfA (SCO5708): weak evidence
- nrdR (SCO5804), transcriptional regulator NrdR: weak evidence
- SCO7600: weak evidence
- SCO7173: weak evidence
- argS (SCO3304): weak evidence
- argH (SCO1570): weak evidence
- carB (SCO1483): weak evidence
- carA (SCO1484): weak evidence
- rbpA (SCO1421), hypothetical protein: weak evidence
- rbpB (SCO1943): weak evidence
- SCO4096: weak evidence
- SCO4091, DNA-binding protein: weak evidence
- SCO4092: weak evidence
- SCO0877: weak evidence
- SCO0512: weak evidence
- SCO0513: weak evidence
- SCO2639: weak evidence
- SCO0876: weak evidence
- secY (SCO4722): weak evidence
- fmt (SCO1473): weak evidence
- SCO2638: weak evidence
- SCO7777: weak evidence
- SCO0179: weak evidence
- SCO7770: weak evidence
- SCO0173: weak evidence
- SCO0170: weak evidence
- SCO0171: weak evidence
- SCO0176: weak evidence
- SCO7778: weak evidence
- SCO0174: weak evidence
- SCO0175: weak evidence
- SCO0204: weak evidence
- SCO0206: weak evidence
- SCO0207: weak evidence
- SCO0200: weak evidence
- serS (SCO3961): weak evidence
- SCO0202: weak evidence
- SCO4279: weak evidence
- SCO4278: weak evidence
- SCO0208: weak evidence
- SCO0209: weak evidence
- hisI (SCO2044): weak evidence
- SCO0198: weak evidence
- SCO0199, alcohol dehydrogenase: weak evidence
- SCO4587: weak evidence
- alaS (SCO1501): weak evidence
- SCO4657: weak evidence
- SCO1829: weak evidence
- SCO5702: weak evidence
- SCO5701: weak evidence
- SCO5871: weak evidence
- SCO5872: weak evidence
- SCO5705: weak evidence
- SCO1135, TetR family transcriptional regulator: weak evidence
- SCO1134, oxidoreductase, iron-sulphur binding subunit: weak evidence
- SCO1131: weak evidence
- SCO1133, oxidoreductase, molybdopterin binding subunit: weak evidence
- SCO1132, oxidoreductase: weak evidence
- SCO2736: weak evidence
- gylR (SCO1658), glycerol operon regulatory protein: weak evidence
- prs (SCO3123): weak evidence
- SCO4473: weak evidence
- SCO4472: weak evidence
- SCO4470: weak evidence
- SCO0990: weak evidence
- SCO0991: weak evidence
- SCO4475: weak evidence
- SCO4474: weak evidence
- dasR (SCO5231), GntR family transcriptional regulator: weak evidence
- SCO2934: weak evidence
- SCO2936: weak evidence
- SCO2026, glutamate synthase large subunit: weak evidence
- SCO2027: weak evidence
- SCO2025, glutamate synthase subunit beta: weak evidence
- gyrB (SCO3874): weak evidence
- SCO3518: weak evidence
- gyrA (SCO3873): weak evidence
- secG (SCO1944): weak evidence
- SCO5296: weak evidence
- SCO5297: weak evidence
- SCO5290: weak evidence
- SCO5291: weak evidence
- SCO5292: weak evidence
- SCO5293: weak evidence
- SCO4507: weak evidence
- SCO1000: weak evidence
- SCO1003: weak evidence
- SCO1002: weak evidence
- SCO4503: weak evidence
- SCO5057: weak evidence
- secF (SCO1515): weak evidence
- SCO5452: weak evidence
- SCO5453: weak evidence
- SCO5450: weak evidence
- SCO5451: weak evidence
- SCO5900: weak evidence
- SCO5901: weak evidence
- SCO5454: weak evidence
- SCO5455, two-component system response regulator: weak evidence
- pckG (SCO4979): weak evidence
- sucC1 (SCO4808): weak evidence
- SCO1752: weak evidence
- SCO2112: weak evidence
- pgi1 (SCO6659): weak evidence
- SCO2446: weak evidence
- SCO2447: weak evidence
- SCO2116: weak evidence
- SCO2117: weak evidence
- SCO2114: weak evidence
- SCO2448: weak evidence
- SCO1649: weak evidence
- SCO1642: weak evidence
- SCO1641: weak evidence
- SCO2594: weak evidence
- SCO3869: weak evidence
- SCO3868: weak evidence
- SCO2591: weak evidence
- SCO3867: weak evidence
- SCO6158: weak evidence
- leuD (SCO5554): weak evidence
- leuB (SCO5522): weak evidence
- leuC (SCO5553): weak evidence
- leuA (SCO2528): weak evidence
- asnO (SCO3236): weak evidence
- leuS (SCO2571): weak evidence
- SCO6035: weak evidence
- SCO6034: weak evidence
- SCO6037: weak evidence
- SCO6036: weak evidence
- SCO6030: weak evidence
- SCO6033: weak evidence
- SCO6032: weak evidence
- hisD (SCO2054): weak evidence
- hisE (SCO1439): weak evidence
- hisF (SCO2048): weak evidence
- hisG (SCO1438): weak evidence
- hisB (SCO2052): weak evidence
- hisC (SCO2053): weak evidence
- hisH (SCO2051): weak evidence
- SCO6588: weak evidence
- hisS (SCO1508): weak evidence
- SCO3087: weak evidence
- SCO3083, integral membrane protein: weak evidence
- SCO3241: weak evidence
- SCO3240: weak evidence
- SCO3243: weak evidence
- SCO3242: weak evidence
- SCO3245: weak evidence
- SCO3244: weak evidence
- SCO3247, acyl CoA oxidase: weak evidence
- SCO3249, acyl carrier protein: weak evidence
- SCO3248, 3-oxoacyl-[acyl carrier protein] synthase II: weak evidence
- SCO3118: weak evidence
- SCO6101: weak evidence
- SCO6102: weak evidence
- SCO6105: weak evidence
- SCO6104: weak evidence
- SCO4925: weak evidence
- SCO4924: weak evidence
- SCO6691: weak evidence
- SCO6690: weak evidence
- SCO6695: weak evidence
- SCO6697: weak evidence
- SCO6696: weak evidence
- SCO6699: weak evidence
- SCO6698: weak evidence
- SCO2205: weak evidence
- SCO4922: weak evidence
- SCO6742: weak evidence
- SCO6212: weak evidence
- comB (SCO7611): weak evidence
- SCO6219: weak evidence
- SCO6218: weak evidence
- SCO0344: weak evidence
- orfA (SCO0597): weak evidence
- SCO4883: weak evidence
- SCO6961: weak evidence
- SCO6960: weak evidence
- SCO0748: weak evidence
- SCO0744: weak evidence
- SCO0747: weak evidence
- SCO0743: weak evidence
- SCO7507: weak evidence
- SCO4107: weak evidence
- lspA (SCO2074): weak evidence
- SCO4088: weak evidence
- SCO1905: weak evidence
- SCO1907: weak evidence
- SCO1908: weak evidence
- nusB (SCO1490): weak evidence
- nusA (SCO5704): weak evidence
- SCO7767: weak evidence
- SCO7765: weak evidence
- SCO7768: weak evidence
- SCO7769: weak evidence
- SCO0231: weak evidence
- SCO4334: weak evidence
- SCO0237: weak evidence
- SCO0236: weak evidence
- pepA (SCO2179): weak evidence
- prcB (SCO1644): weak evidence
- prcA (SCO1643): weak evidence
- SCO2506, metal transport ABC transporter: weak evidence
- SCO4262, hypothetical protein: weak evidence
- SCO4263: weak evidence
- SCO4260: weak evidence
- SCO4261, response regulator: weak evidence
- SCO1499: weak evidence
- yidC (SCO3883): weak evidence
- ybeY (SCO2533): weak evidence
- SCO4860: weak evidence
- SCO4645: weak evidence
- SCO5843: weak evidence
- SCO5842: weak evidence
- SCO0528: weak evidence
- SCO5847: weak evidence
- SCO5846: weak evidence
- SCO1122: weak evidence
- SCO1123: weak evidence
- gcvT (SCO5472): weak evidence
- SCO5111: weak evidence
- SCO2971: weak evidence
- SCO4468: weak evidence
- SCO4461: weak evidence
- SCO4462: weak evidence
- SCO4463: weak evidence
- SCO4467: weak evidence
- SCO5592: weak evidence
- SCO5590: weak evidence
- SCO5597: weak evidence
- SCO5596: weak evidence
- rpmB1 (SCO5564): weak evidence
- SCO5599: weak evidence
- SCO5598: weak evidence
- rpsF (SCO3906): weak evidence
- SCO5603: weak evidence
- SCO5602: weak evidence
- SCO5601: weak evidence
- SCO5604: weak evidence
- SCO5609: weak evidence
- SCO5608: weak evidence
- SCO2901: weak evidence
- SCO2900: weak evidence
- SCO2055: weak evidence
- SCO2059: weak evidence
- SCO4514: weak evidence
- SCO4515: weak evidence
- SCO5029: weak evidence
- SCO5028: weak evidence
- SCO1018: weak evidence
- SCO1019: weak evidence
- SCO5023: weak evidence
- SCO5022: weak evidence
- glgB1 (SCO5440): weak evidence
- SCO5930: weak evidence
- SCO5937: weak evidence
- SCO5939: weak evidence
- SCO5938: weak evidence
- psd (SCO6468): weak evidence
- SCO4440: weak evidence
- SCO1509: weak evidence
- tig (SCO2620): weak evidence
- SCO1651: weak evidence
- SCO1653: weak evidence
- SCO1654: weak evidence
- SCO1656: weak evidence
- SCO1657: weak evidence
- SCO4441: weak evidence
- SCO3870: weak evidence
- SCO3871: weak evidence
- SCO2879: weak evidence
- SCO3877: weak evidence
- SCO3875: weak evidence
- SCO3659: weak evidence
- SCO3894: weak evidence
- SCO3895: weak evidence
- SCO3896: weak evidence
- SCO6962: weak evidence
- SCO2279: weak evidence
- SCO6022: weak evidence
- SCO6023: weak evidence
- SCO4069: weak evidence
- SCO6021: weak evidence
- SCO6026: weak evidence
- SCO6027: weak evidence
- SCO6024: weak evidence
- ddl (SCO5560): weak evidence
- SCO6592: weak evidence
- SCO6590: weak evidence
- SCO6591: weak evidence
- ushY (SCO5245): weak evidence
- SCO3092: weak evidence
- SCO2302: weak evidence
- SCO2301: weak evidence
- SCO2300: weak evidence
- SCO6119: weak evidence
- SCO5748: weak evidence
- SCO6379: weak evidence

Regulon: hrdB regulon
Regulator gene: SCO5820
